# PhnR - Vibrionales

Organism: Vibrionales
Source: RegPrecise 3
Regulator type: Transcription factor
Regulation mode: repressor
Genomes: Vibrio vulnificus CMCP6 (9 genes); Vibrio parahaemolyticus RIMD 2210633 (15 genes); Vibrio cholerae O1 biovar eltor str. N16961 (8 genes); Vibrio fischeri ES114 (6 genes); Vibrio angustum S14 (8 genes); Vibrio salmonicida LFI1238 (11 genes); Vibrio shilonii AK1 (14 genes); Vibrio splendidus LGP32 (9 genes); Vibrio harveyi ATCC BAA-1116 (8 genes)
Most common sites: ATTTTGGTCTGTACCAGTTG, TTTCTGGTGTAGACCAATTA, AATTTGGTATATACCATTTG, TAATTGGTCTACACCAGAAA, CAACTGGTACAGACCAAAAT, AAGTTGGTATATACCATTTG

Regulated gene orthologs, most conserved first:
- phnW (2-aminoethylphosphonate:pyruvate aminotransferase (EC 2.6.1.37)): 8 of 9 genomes (VV21664, VPA0235, VCA0604, VAS14_11014, VSAL_II0812, VSAK1_17767, VS_II0398, VIBHAR_04876)
- COG0160 (4-aminobutyrate aminotransferase and related aminotransferases): 8 of 9 genomes (VV21663, VPA0234, VCA0605, VAS14_11019, VSAL_II0813, VSAK1_17772, VS_II0397, VIBHAR_04875)
- phnX (2-phosphonoacetaldehyde hydrolase (EC 3.11.1.1)): 8 of 9 genomes (VV21662, VPA0233, VCA0606, VAS14_11024, VSAL_II0814, VSAK1_17777, VS_II0396, VIBHAR_04874)
- phnT (2-aminoethylphosphonate ABC transporter, ATP-binding protein (TC 3.A.1.9.1)): 8 of 9 genomes (VV21669, VPA0238, VCA0602, VAS14_10979, VSAL_II0810, VSAK1_17757, VS_II0401, VIBHAR_04880)
- phnS (2-aminoethylphosphonate ABC transporter, periplasmic binding component (TC 3.A.1.9.1)): 8 of 9 genomes (VV21665, VPA0236, VCA0603, VAS14_11009, VSAL_II0811, VSAK1_17762, VS_II0399, VIBHAR_04877)
- phnU (2-aminoethylphosphonate ABC transporter, permease protein I (TC 3.A.1.9.): 7 of 9 genomes (VV21670, VPA0239, VCA0601, VAS14_10974, VSAK1_17752, VS_II0402, VIBHAR_04881)
- phnR (2-aminoethylphosphonate utilization regulator, GntR family): 7 of 9 genomes (VV21671, VPA0240, VCA0600, VAS14_10969, VSAK1_17747, VS_II0403, VIBHAR_04882)
- VCA0599 (Permease of the drug/metabolite transporter (DMT) superfamily): 5 of 9 genomes (VV21672, VPA0241, VCA0599, VS_II0404, VIBHAR_04883)
- phnS2 (2-aminoethylphosphonate ABC transporter, periplasmic binding component (TC 3.A.1.9.1)): 4 of 9 genomes (VPA0354, VF_A1087, VSAL_II1027, VSAK1_19529)
- PF01663 (type I phosphodiesterase): 4 of 9 genomes (VPA0353, VF_A1088, VSAL_II1028, VSAK1_19524)
- phnU2 (2-aminoethylphosphonate ABC transporter, permease protein I (TC 3.A.1.9.1)): 4 of 9 genomes (VPA0352, VF_A1089, VSAL_II1029, VSAK1_19519)
- phnV2 (2-aminoethylphosphonate ABC transporter, permease protein II (TC 3.A.1.9.1)): 4 of 9 genomes (VPA0351, VF_A1090, VSAL_II1030, VSAK1_19514)
- phnT2 (2-aminoethylphosphonate ABC transporter, ATP-binding protein (TC 3.A.1.9.1)): 4 of 9 genomes (VPA0350, VF_A1091, VSAL_II1031, VSAK1_19509)
- COG0560 (Phosphoserine phosphatase (EC 3.1.3.3)): 4 of 9 genomes (VPA0349, VF_A1092, VSAL_II1032, VSAK1_19504)
- phnR2 (2-aminoethylphosphonate utilization regulator, GntR family): 2 of 9 genomes (VPA0355, VSAK1_19534)

Biological process: Phosphonate utilization; 2-aminoethylphosphonate utilization
Regulator family: GntR/Others
